Targeting the PI3K–AKT–mTOR pathway to treat prostate cancer
The PTEN Conundrum: How to Target PTEN-Deficient Prostate Cancer. Daniel J. Turnham, et al. Cells. 2020 Nov;9(11):2342. PMC7690430, Figure 3

Targeting the PI3K–AKT–mTOR pathway to treat prostate cancer. Image shows small-molecule inhibitors that target key components of the PI3K–AKT–mTOR signaling pathway that have recently been investigated in the clinic to treat prostate cancer. 4EBP1, Eukaryotic translation initiation factor 4E-binding protein 1; AKTi, AKT inhibitor; DNA-PKi, DNA-dependent protein kinase inhibitor; GPCR, G-protein coupled receptor; mTORC1/2, mammalian target of rapamycin complex 1/2; mTORC1i, mTORC1 inhibitor, mTORC1/2i, mTORC1/2 inhibitor, P, phosphorylation event; Pan-PI3Ki, pan-PI3K inhibitors; PDK1, phosphoinositide-dependent kinase 1; PI3K, phosphoinositide 3-kinase; PIP2, phosphatidylinositol 4,5-bisphosphate; PIP3, phosphatidylinositol 3,4,5-trisphosphate; RTK, receptor tyrosine kinase; S6K, p70 ribosomal S6 kinase; TSC1, tuberous sclerosis complex 1; TCS2, tuberous sclerosis complex 2.

Automatic matches of the figure's words to Homo sapiens gene names (unchecked): PTEN, PDK1, TSC1, TSC2
